Reactions with no subsystem in Schizosaccharomyces pombe (part 4 of 4)
Subsystem of OptFlux repository model SpoMBEL1693, a genome-scale metabolic model of Schizosaccharomyces pombe. It holds 1191 reactions.

- L Formylkynurenine C11H12N2O4 + H2O → L Kynurenine C10H12N2O3 + FORM + H in the cytosol. RXN00756, no gene assigned.
- L Formylkynurenine C11H12N2O4 + H2O → L Kynurenine C10H12N2O3 + FORM + H in the mitochondrion. RXN00757, no gene assigned.
- L Formylkynurenine C11H12N2O4 + H2O → L Kynurenine C10H12N2O3 + FORM + H in the nucleus. RXN00758, no gene assigned.
- ATP + D-Fructose 1-phosphate → ADP + D-Fructose 1,6-bisphosphate + H in the cytosol. RXN00770, no gene assigned.
- a_5fTHF + ATP → ADP + meTHF + Phosphate in the cytosol. RXN00772, no gene assigned.
- a_5fTHF + ATP + H2O → a_10fTHF + ADP + H + Phosphate in the cytosol. RXN00774, no gene assigned.
- GDPmann + Beta D Mannosyldiacetylchitobiosyldiphosphodolichol C37H64N2O22P2 → GDP + H + Alpha D mannosyl beta D mannosyl diacylchitobiosyldiphosphodolichol C43H74N2O27P2 in the Golgi apparatus. RXN00783, no gene assigned.
- GDPmann + Alpha D mannosyl beta D mannosyl diacylchitobiosyldiphosphodolichol C43H74N2O27P2 → GDP + H + alpha D mannosyl 2 beta D mannosyl diacetylchitobiosyldiphosphodolichol C49H84N2O32P2 in the Golgi apparatus. RXN00784, no gene assigned.
- GDPmann + alpha D mannosyl 2 beta D mannosyl diacetylchitobiosyldiphosphodolichol C49H84N2O32P2 → GDP + H + alpha D mannosyl 3 beta D mannosyl diacetylchitodiphosphodolichol C55H94N2O37P2 in the Golgi apparatus. RXN00781, no gene assigned.
- GDPmann + alpha D mannosyl 3 beta D mannosyl diacetylchitodiphosphodolichol C55H94N2O37P2 → GDP + H + alpha D Mannosyl 4 beta D mannosyl diacetylchitobiosyldiphosphodolichol C61H104N2O42P2 in the Golgi apparatus. RXN00782, no gene assigned.
- FAD + GL3P → DHAP + FADH2 in the mitochondrion. RXN00787, no gene assigned.
- FAD + GL3P → DHAP + FADH2 in the nucleus. RXN00788, no gene assigned.
- L-Glutamate 5-semialdehyde ⇌ a_1pyr5c + H + H2O in the mitochondrion. RXN00792, no gene assigned.
- a_1pyr5c + 2 H2O + NAD → GLU + H + NADH in the mitochondrion. RXN01271, no gene assigned.
- L-Glutamate 5-phosphate + H + NADPH → L-Glutamate 5-semialdehyde + NADP + Phosphate in the nucleus. RXN00794, no gene assigned.
- Glycerol + NADP → Dihydroxyacetone + H + NADPH in the mitochondrion. RXN00867, no gene assigned.
- a_6pgc + NADP → CO2 + NADPH + ru5pD in the mitochondrion. RXN00882, no gene assigned.
- ru5pD → 3,4-dihydroxy-2-butanone 4-phosphate + FORM + H in the mitochondrion. RXN00555, no gene assigned.
- Guanosine + H2O → Guanine + ribD in the nucleus. RXN00884, no gene assigned.
- GTP + H2O → 2-Amino-4-hydroxy-6-(erythro-1,2,3-trihydroxypropyl)dihydropteridine triphosphate + FORM + H in the cytosol. RXN00903, no gene assigned.
- 2-Amino-4-hydroxy-6-(erythro-1,2,3-trihydroxypropyl)dihydropteridine triphosphate + H2O → Dihydroneopterin monophosphate + H + PPi in the cytosol. RXN00608, no gene assigned.
- Dihydroneopterin monophosphate + H2O → Dihydroneopterin + Phosphate in the cytosol. RXN00605, no gene assigned.
- Dihydroneopterin → a_2ahhmp + Glycolaldehyde + H in the cytosol. RXN00057, no gene assigned.
- a_2ahhmp + ATP → a_2ahhmd + AMP + H in the cytosol. RXN00075, no gene assigned.
- GTP + H2O → 2-Amino-4-hydroxy-6-(erythro-1,2,3-trihydroxypropyl)dihydropteridine triphosphate + FORM + H in the nucleus. RXN00904, no gene assigned.
- GTP + 3 H2O → a_25dhpp + FORM + 2 H + PPi in the cytosol. RXN00905, no gene assigned.
- a_25dhpp + H + NADPH → a_25dthpp + NADP in the cytosol. RXN00623, no gene assigned.
- a_25dthpp + H + H2O → a_5aprbu + NH4 in the cytosol. RXN00625, no gene assigned.
- a_5aprbu + H2O → a_4r5au + Phosphate in the cytosol. RXN01353, no gene assigned.
- GTP + 3 H2O → a_25dhpp + FORM + 2 H + PPi in the nucleus. RXN00906, no gene assigned.
- a_25dhpp + H + NADPH → a_25dthpp + NADP in the nucleus. RXN00624, no gene assigned.
- a_25dthpp + H + H2O → a_5aprbu + NH4 in the nucleus. RXN00627, no gene assigned.
- Guanine + 5-Phospho-alpha-D-ribose 1-diphosphate → GMP + PPi in the endoplasmic reticulum. RXN00910, no gene assigned.
- CO2 + H2O ⇌ H + HCO3 in the cytosol. RXN00924, no gene assigned.
- CO2 + H2O ⇌ H + HCO3 in the mitochondrion. RXN00925, no gene assigned.
- CO2 + H2O ⇌ H + HCO3 in the nucleus. RXN00926, no gene assigned.
- ATP + D-Mannose → ADP + H + D-Mannose 6-phosphate in the nucleus. RXN00938, no gene assigned.
- D-Mannose 1-phosphate ⇌ D-Mannose 6-phosphate in the nucleus. RXN01352, no gene assigned.
- ATP + D-Fructose → ADP + F6P + H in the nucleus. RXN00940, no gene assigned.
- Homoisocitrate C7H7O7 + NAD ⇌ H + NADH + Oxaloglutarate C7H5O7 in the cytosol. RXN00944, no gene assigned.
- H2O + L-Histidinol + 2 NAD → 3 H + HIS + 2 NADH in the nucleus. RXN00951, no gene assigned.
- SAM + HIS → N pai Methyl L histidine C7H11N3O2 + SAH + H in the nucleus. RXN00401, no gene assigned.
- ATP + HIS + TRNA(His) → AMP + L-Histidyl-tRNA(His) + PPi in the mitochondrion. RXN00954, no gene assigned.
- CoA + mev_R + 2 NADP ⇌ 2 H + hmgCoA + 2 NADPH in the cytosol. RXN00957, no gene assigned.
- CoA + mev_R + 2 NADP ⇌ 2 H + hmgCoA + 2 NADPH in the nucleus. RXN00958, no gene assigned.
- CoA + H + hmgCoA ⇌ AACoA + ACCoA + H2O in the nucleus. RXN00961, no gene assigned.
- CoA + mev_R + 2 NADP ⇌ 2 H + hmgCoA + 2 NADPH in the endoplasmic reticulum. RXN00959, no gene assigned.
- CoA + H + hmgCoA ⇌ AACoA + ACCoA + H2O in the endoplasmic reticulum. RXN00962, no gene assigned.
- a_1p3h5c + 2 H + NADH → a_4hpro_LT + NAD in the cytosol. RXN00969, no gene assigned.
- a_1p3h5c + 2 H + NADPH → a_4hpro_LT + NADP in the cytosol. RXN00970, no gene assigned.
- a_4hpro_LT + NAD → a_1p3h5c + 2 H + NADH in the mitochondrion. RXN00971, no gene assigned.
- a_1p3h5c + 2 H2O + NAD → L erythro 4 Hydroxyglutamate C5H8NO5 + H + NADH in the mitochondrion. RXN01322, no gene assigned.
- a_4hglusa + H2O + NAD ⇌ L erythro 4 Hydroxyglutamate C5H8NO5 + 2 H + NADH in the mitochondrion. RXN00211, no gene assigned.
- a_1p3h5c + H + H2O ⇌ a_4hglusa in the mitochondrion. RXN01323, no gene assigned.
- a_4hpro_LT + NADP → a_1p3h5c + 2 H + NADPH in the mitochondrion. RXN00972, no gene assigned.
- Hypoxanthine + 5-Phospho-alpha-D-ribose 1-diphosphate → IMP + PPi in the endoplasmic reticulum. RXN00981, no gene assigned.
- ICIT → Glyoxylate + SUCC in the cytosol. RXN00990, no gene assigned.
- D-erythro-1-(Imidazol-4-yl)glycerol 3-phosphate → H2O + 3-(Imidazol-4-yl)-2-oxopropyl phosphate in the nucleus. RXN00995, no gene assigned.
- ATP + ILE + TRNA(Ile) → AMP + L-Isoleucyl-tRNA(Ile) + PPi in the cytosol. RXN01004, no gene assigned.
- ATP + ILE + TRNA(Ile) → AMP + L-Isoleucyl-tRNA(Ile) + PPi in the mitochondrion. RXN01005, no gene assigned.
- H2O + 0.01 ipc124 → cer124 + H + mi1pD in the cytosol. RXN01014, no gene assigned.
- H2O + 0.01 ipc126 → cer126 + H + mi1pD in the cytosol. RXN01015, no gene assigned.
- H2O + 0.01 ipc224 → cer224 + H + mi1pD in the cytosol. RXN01016, no gene assigned.
- H2O + 0.01 ipc226 → cer226 + H + mi1pD in the cytosol. RXN01017, no gene assigned.
- H2O + 0.01 ipc324 → cer324 + H + mi1pD in the cytosol. RXN01018, no gene assigned.
- H2O + 0.01 ipc326 → cer326 + H + mi1pD in the cytosol. RXN01019, no gene assigned.
- cer124 + 0.01 ptd1ino → 0.01 a_12dgr + 0.01 ipc124 in the Golgi apparatus. RXN01020, no gene assigned.
- GDPmann + 0.01 ipc124 → GDP + H + 0.01 mipc124 in the Golgi apparatus. RXN00097, no gene assigned.
- cer126 + 0.01 ptd1ino → 0.01 a_12dgr + 0.01 ipc126 in the Golgi apparatus. RXN01021, no gene assigned.
- GDPmann + 0.01 ipc126 → GDP + H + 0.01 mipc126 in the Golgi apparatus. RXN00099, no gene assigned.
- cer224 + 0.01 ptd1ino → 0.01 a_12dgr + 0.01 ipc224 in the Golgi apparatus. RXN01022, no gene assigned.
- GDPmann + 0.01 ipc224 → GDP + H + 0.01 mipc224 in the Golgi apparatus. RXN00101, no gene assigned.
- cer226 + 0.01 ptd1ino → 0.01 a_12dgr + 0.01 ipc226 in the Golgi apparatus. RXN01023, no gene assigned.
- GDPmann + 0.01 ipc226 → GDP + H + 0.01 mipc226 in the Golgi apparatus. RXN00103, no gene assigned.
- cer324 + 0.01 ptd1ino → 0.01 a_12dgr + 0.01 ipc324 in the Golgi apparatus. RXN01024, no gene assigned.
- GDPmann + 0.01 ipc324 → GDP + H + 0.01 mipc324 in the Golgi apparatus. RXN00105, no gene assigned.
- cer326 + 0.01 ptd1ino → 0.01 a_12dgr + 0.01 ipc326 in the Golgi apparatus. RXN01025, no gene assigned.
- GDPmann + 0.01 ipc326 → GDP + H + 0.01 mipc326 in the Golgi apparatus. RXN00107, no gene assigned.
- a_3c2hmp + NAD → a_3c4mop + H + NADH in the cytosol. RXN01029, no gene assigned.
- a_3c4mop + H → a_4mop + CO2 in the cytosol. RXN01255, no gene assigned.
- a_3c2hmp ⇌ a_2ippm + H2O in the cytosol. RXN01030, no gene assigned.
- ATP + CoA + Itaconate C5H4O4 ⇌ ADP + itacCoA + Phosphate in the mitochondrion. RXN01034, no gene assigned.
- H2O + lald + NAD → 2 H + LAC + NADH in the cytosol. RXN01039, no gene assigned.
- ATP + LEU + TRNA(Leu) → AMP + L-Leucyl-tRNA(Leu) + PPi in the cytosol. RXN01047, no gene assigned.
- ATP + LEU + TRNA(Leu) → AMP + L-Leucyl-tRNA(Leu) + PPi in the mitochondrion. RXN01048, no gene assigned.
- SQ23EPX → Lanosterol C30H50O in the cytosol. RXN01057, no gene assigned.
- 3 H + Lanosterol C30H50O + 3 NADPH + 3 O2 → a_44mctr + FORM + 4 H2O + 3 NADP in the cytosol. RXN01052, no gene assigned.
- ATP + LYS + TRNA(Lys) → AMP + L-Lysine-tRNA (Lys) + PPi in the mitochondrion. RXN01066, no gene assigned.
- H2O + MALT → 2 GLC in the cytosol. RXN01069, no gene assigned.
- H2O + MALT → 2 GLC in the nucleus. RXN01070, no gene assigned.
- GTP + H + D-Mannose 1-phosphate → GDPmann + PPi in the cytosol. RXN01074, no gene assigned.
- GDPmann + 0.01 ipc124 → GDP + H + 0.01 mipc124 in the cytosol. RXN01136, no gene assigned.
- GDPmann + 0.01 ipc126 → GDP + H + 0.01 mipc126 in the cytosol. RXN01137, no gene assigned.
- GDPmann + 0.01 ipc224 → GDP + H + 0.01 mipc224 in the cytosol. RXN01138, no gene assigned.
- GDPmann + 0.01 ipc226 → GDP + H + 0.01 mipc226 in the cytosol. RXN01139, no gene assigned.
- GDPmann + 0.01 ipc324 → GDP + H + 0.01 mipc324 in the cytosol. RXN01140, no gene assigned.
- GDPmann + 0.01 ipc326 → GDP + H + 0.01 mipc326 in the cytosol. RXN01141, no gene assigned.
- Methylisocitrate → PYR + SUCC in the mitochondrion. RXN01080, no gene assigned.
- FAD + SUCC ⇌ FADH2 + FUM in the mitochondrion. RXN01542, no gene assigned.
- dhor_S + FUM → Orotate C5H3N2O4 + SUCC in the mitochondrion. RXN00585, no gene assigned.
- Ubiquinone 6 C39H58O4 + SUCC ⇌ FUM + Ubiquinol 6 C39H60O4 in the mitochondrion. RXN01543, no gene assigned.
- FADH2 + FUM → FAD + SUCC in the mitochondrion. RXN00768, no gene assigned.
- FUM + H2O ⇌ MAL in the mitochondrion. RXN00779, no gene assigned.
- MAL + NAD → CO2 + NADH + PYR in the mitochondrion. RXN01090, no gene assigned.
- MAL + NADP → CO2 + NADPH + PYR in the mitochondrion. RXN01091, no gene assigned.
- O Acetyl L homoserine C6H11NO4 + CYS → AC + cyst + H in the nucleus. RXN01096, no gene assigned.
- ATP + MET + TRNA(Met) → AMP + L-Methionyl-tRNA (Met) + PPi in the mitochondrion. RXN01102, no gene assigned.
- ATP + mev_R → a_5pmev + ADP + H in the cytosol. RXN01103, no gene assigned.
- GTP + mev_R → a_5pmev + GDP + H in the cytosol. RXN01105, no gene assigned.
- ATP + mev_R → a_5pmev + ADP + H in the nucleus. RXN01106, no gene assigned.
- CTP + mev_R → a_5pmev + CDP + H in the nucleus. RXN01107, no gene assigned.
- GTP + mev_R → a_5pmev + GDP + H in the nucleus. RXN01108, no gene assigned.
- ATP + 1D myo Inositol 1 4 5 trisphosphate C6H9O15P3 → ADP + H + 1D myo Inositol 1 4 5 6 tetrakisphosphate C6H8O18P4 in the nucleus. RXN01118, no gene assigned.
- ATP + 1D myo Inositol 1 4 5 6 tetrakisphosphate C6H8O18P4 → ADP + H + 1D myo Inositol 1 3 4 5 6 pentakisphosphate C6H7O21P5 in the nucleus. RXN01117, no gene assigned.
- ATP + 1D myo Inositol 1 3 4 5 6 pentakisphosphate C6H7O21P5 → ADP + H + Myo-Inositol hexakisphosphate in the nucleus. RXN01115, no gene assigned.
- ATP + 1D myo Inositol 1 4 5 trisphosphate C6H9O15P3 → ADP + H + 1D myo Inositol 1 3 4 5 tetrakisphosphate C6H8O18P4 in the nucleus. RXN01119, no gene assigned.
- ATP + 1D myo Inositol 1 3 4 5 tetrakisphosphate C6H8O18P4 → ADP + H + 1D myo Inositol 1 3 4 5 6 pentakisphosphate C6H7O21P5 in the nucleus. RXN01116, no gene assigned.
- mlTHF + NAD → meTHF + NADH in the nucleus. RXN01161, no gene assigned.
- 2 H + mlTHF + NADPH → a_5mTHF + NADP in the nucleus. RXN01165, no gene assigned.
- H2O + NAD → AMP + 2 H + NMN C11H14N2O8P in the cytosol. RXN01173, no gene assigned.
- ATP + H + NMN C11H14N2O8P → NAD + PPi in the cytosol. RXN01207, no gene assigned.
- H2O + NAD → AMP + 2 H + NMN C11H14N2O8P in the nucleus. RXN01174, no gene assigned.
- ATP + H + NMN C11H14N2O8P → NAD + PPi in the nucleus. RXN01208, no gene assigned.
- H + NADH + Ubiquinone 6 C39H58O4 → NAD + Ubiquinol 6 C39H60O4 in the mitochondrion. RXN01176, no gene assigned.
- ATP + NAD → ADP + H + NADP in the cytosol. RXN01177, no gene assigned.
- ATP + NAD → ADP + H + NADP in the mitochondrion. RXN01178, no gene assigned.
- H + Nicotinate + 5-Phospho-alpha-D-ribose 1-diphosphate → Nicotinate D-ribonucleotide + PPi in the mitochondrion. RXN01187, no gene assigned.
- GDP + H2O → GMP + H + Phosphate in the Golgi apparatus. RXN01190, no gene assigned.
- ATP + GDP ⇌ ADP + GTP in the cytosol. RXN01192, no gene assigned.
- ATP + H + Nicotinate D-ribonucleotide → dNAD + PPi in the cytosol. RXN01212, no gene assigned.
- ATP + dNAD + NH4 → AMP + H + NAD + PPi in the cytosol. RXN01184, no gene assigned.
- dCMP + H2O → Deoxycytidine + Phosphate in the cytosol. RXN01221, no gene assigned.
- Deoxycytidine + H + H2O → Deoxyuridine + NH4 in the cytosol. RXN00562, no gene assigned.
- CMP + H2O → Cytidine + Phosphate in the cytosol. RXN01222, no gene assigned.
- Cytidine + H + H2O → NH4 + Uridine in the cytosol. RXN00538, no gene assigned.
- Cytidine + GTP → CMP + GDP + H in the cytosol. RXN00540, no gene assigned.
- CMP + H2O → Cytidine + Phosphate in the nucleus. RXN01223, no gene assigned.
- Cytidine + H + H2O → NH4 + Uridine in the nucleus. RXN00539, no gene assigned.
- Cytidine + GTP → CMP + GDP + H in the nucleus. RXN00541, no gene assigned.
- AMP + H2O → Adenosine + Phosphate in the cytosol. RXN01226, no gene assigned.
- GTP + H2O → GDP + H + Phosphate in the cytosol. RXN01229, no gene assigned.
- 2 H2O + Indole 3 acetonitrile C10H8N2 → Indole 3 acetate C10H8NO2 + NH4 in the cytosol. RXN01231, no gene assigned.
- 2 H2O + Indole 3 acetonitrile C10H8N2 → Indole 3 acetate C10H8NO2 + NH4 in the nucleus. RXN01232, no gene assigned.
- Alpha Aminopropiononitrile C3H7N2 + 2 H2O → ALA + NH4 in the cytosol. RXN01233, no gene assigned.
- ALA ⇌ dALA in the cytosol. RXN00005, no gene assigned.
- ALA + ATP + trnaALA → L-Alanyl-tRNA(Ala) + AMP + PPi in the cytosol. RXN00335, no gene assigned.
- Alpha Aminopropiononitrile C3H7N2 + 2 H2O → ALA + NH4 in the mitochondrion. RXN01234, no gene assigned.
- Alpha Aminopropiononitrile C3H7N2 + 2 H2O → ALA + NH4 in the nucleus. RXN01235, no gene assigned.
- Gamma Amino gamma cyanobutanoate C5H8N2O2 + 2 H2O → GLU + NH4 in the cytosol. RXN01236, no gene assigned.
- Gamma Amino gamma cyanobutanoate C5H8N2O2 + 2 H2O → GLU + NH4 in the mitochondrion. RXN01237, no gene assigned.
- Gamma Amino gamma cyanobutanoate C5H8N2O2 + 2 H2O → GLU + NH4 in the nucleus. RXN01238, no gene assigned.
- a_3c4mop + H → a_4mop + CO2 in the mitochondrion. RXN01256, no gene assigned.
- a_3c4mop + H → a_4mop + CO2 in the nucleus. RXN01257, no gene assigned.
- H + Orotidine 5'-phosphate → CO2 + UMP in the cytosol. RXN01258, no gene assigned.
- H + Orotidine 5'-phosphate → CO2 + UMP in the nucleus. RXN01259, no gene assigned.
- a_12dgr + pc → a_1agpc + TAG in the endoplasmic reticulum. RXN01287, no gene assigned.
- CAMP C10H11N5O6P + H2O → AMP + H in the nucleus. RXN01289, no gene assigned.
- a_35cdamp + H2O → DAMP C10H12N5O6P + H in the cytosol. RXN01290, no gene assigned.
- DAMP C10H12N5O6P + H2O → dad + Phosphate in the cytosol. RXN01225, no gene assigned.
- dad + H + H2O → Deoxyinosine + NH4 in the cytosol. RXN00545, no gene assigned.
- a_35cIMP + H2O → H + IMP in the cytosol. RXN01291, no gene assigned.
- a_35cGMP + H2O → GMP + H in the cytosol. RXN01292, no gene assigned.
- a_35cCMP + H2O → CMP + H in the cytosol. RXN01293, no gene assigned.
- ATP + tag6pD → ADP + H + taGDPD in the cytosol. RXN01306, no gene assigned.
- D-Glucosamine 1-phosphate ⇌ D-Glucosamine 6-phosphate in the nucleus. RXN01310, no gene assigned.
- a_13dpg + ADP ⇌ a_3pg + ATP in the nucleus. RXN01314, no gene assigned.
- a_3pg ⇌ a_2pg in the nucleus. RXN01318, no gene assigned.
- a_6pgl + H2O → a_6pgc + H in the nucleus. RXN01316, no gene assigned.
- ATP + PHE + TRNA(Phe) → AMP + L-Phenylalanyl-tRNA(Phe) + PPi in the cytosol. RXN01329, no gene assigned.
- ATP + PHE + TRNA(Phe) → AMP + L-Phenylalanyl-tRNA(Phe) + PPi in the mitochondrion. RXN01330, no gene assigned.
- ATP + 0.01 ptd1ino → ADP + H + 0.01 ptd4ino in the nucleus. RXN01339, no gene assigned.
- H2O + 0.005 ptd1ino → 0.02 C100 + 0.06 C120 + 0.5 g3Pi + H + 0.27 C160 + 0.17 C161 + 0.05 C180 + 0.24 C181 + 0.1 C140 in the extracellular space. RXN01347, no gene assigned.
- H2O + 0.005 pc → 0.5 Sn-Glycero-3-phosphocholine + H + 0.02 C100 + 0.06 C120 + 0.27 C160 + 0.17 C161 + 0.05 C180 + 0.24 C181 + 0.1 C140 in the extracellular space. RXN01349, no gene assigned.
- a_5pmev + ATP → a_5dpmev + ADP in the mitochondrion. RXN01356, no gene assigned.
- H2O + O2 + Spermine C10H30N4 → 3 Aminopropanal C3H8NO + H2O2 + Spermidine in the cytosol. RXN01370, no gene assigned.
- H2O + PPi → H + 2 Phosphate in the cytosol. RXN01371, no gene assigned.
- 2 a_5aop → H + 2 H2O + Porphobilinogen in the cytosol. RXN01373, no gene assigned.
- H2O + 4 Porphobilinogen → Hydroxymethylbilane + 4 NH4 in the cytosol. RXN00955, no gene assigned.
- Hydroxymethylbilane → H2O + Uroporphyrinogen III in the cytosol. RXN01648, no gene assigned.
- 2 SAM + Uroporphyrinogen III → 2 SAH + Dihydrosirohydrochlorin + H in the cytosol. RXN01647, no gene assigned.
- Dihydrosirohydrochlorin + NADP → H + NADPH + Sirohydrochlorin in the cytosol. RXN01514, no gene assigned.
- Fe2+ + Sirohydrochlorin → 3 H + Siroheme C42H36FeN4O16 in the cytosol. RXN01516, no gene assigned.
- 4 H + Uroporphyrinogen III → 4 CO2 + Coproporphyrinogen III in the cytosol. RXN01650, no gene assigned.
- Coproporphyrinogen III + 2 H + O2 → 2 CO2 + 2 H2O + Protoporphyrinogen IX in the cytosol. RXN00515, no gene assigned.
- 3 O2 + 2 Protoporphyrinogen IX → 6 H2O + 2 Protoporphyrin in the cytosol. RXN01385, no gene assigned.
- Fe2+ + Protoporphyrin → 2 H + Protoheme C34H30FeN4O4 in the cytosol. RXN00748, no gene assigned.
- 2 a_5aop → H + 2 H2O + Porphobilinogen in the nucleus. RXN01374, no gene assigned.
- H2O + 4 Porphobilinogen → Hydroxymethylbilane + 4 NH4 in the nucleus. RXN00956, no gene assigned.
- Hydroxymethylbilane → H2O + Uroporphyrinogen III in the nucleus. RXN01649, no gene assigned.
- 4 H + Uroporphyrinogen III → 4 CO2 + Coproporphyrinogen III in the nucleus. RXN01651, no gene assigned.
- Coproporphyrinogen III + 2 H + O2 → 2 CO2 + 2 H2O + Protoporphyrinogen IX in the nucleus. RXN00517, no gene assigned.
- 3 O2 + 2 Protoporphyrinogen IX → 6 H2O + 2 Protoporphyrin in the nucleus. RXN01387, no gene assigned.
- Fe2+ + Protoporphyrin → 2 H + Protoheme C34H30FeN4O4 in the nucleus. RXN00750, no gene assigned.
- IPPP + PNPP → HXPP + PPi in the mitochondrion. RXN01388, no gene assigned.
- cair + ASP + ATP ⇌ saicar + ADP + H + Phosphate in the nucleus. RXN01395, no gene assigned.
- H2O + prbATP → H + PPi + 1-(5-Phosphoribosyl)-AMP in the nucleus. RXN01397, no gene assigned.
- H2O + 1-(5-Phosphoribosyl)-AMP → 1-(5-Phosphoribosyl)-5-[(5-phosphoribosylamino)methylideneamino]imidazole-4-carboxamide in the nucleus. RXN01393, no gene assigned.
- 1-(5-Phosphoribosyl)-5-[(5-phosphoribosylamino)methylideneamino]imidazole-4-carboxamide → 5-[(5-phospho-1-deoxyribulos-1-ylamino)methylideneamino]-1-(5-phosphoribosyl)imidazole-4-carboxamide in the nucleus. RXN01400, no gene assigned.
- H + ps → CO2 + pe in the Golgi apparatus. RXN01408, no gene assigned.
- H + ps → CO2 + pe in the vacuole. RXN01410, no gene assigned.
- ATP + Pyridoxine → ADP + H + Pyridoxine 5'-phosphate in the cytosol. RXN01443, no gene assigned.
- O2 + Pyridoxine 5'-phosphate ⇌ H2O2 + Pyridoxal 5'-phosphate in the cytosol. RXN01296, no gene assigned.
- O2 + Pyridoxine ⇌ H2O2 + Pyridoxal in the cytosol. RXN01444, no gene assigned.
- ATP + Pyridoxal → ADP + H + Pyridoxal 5'-phosphate in the cytosol. RXN01442, no gene assigned.
- 2 H2O + NH4 + 0.5 O2 + Pyridoxal ⇌ 2 H2O2 + Pyridoxamine in the cytosol. RXN01445, no gene assigned.
- ATP + Pyridoxamine → ADP + H + Pyridoxamine 5'-phosphate in the cytosol. RXN01441, no gene assigned.
- H2O + Pyridoxamine 5'-phosphate → Phosphate + Pyridoxamine in the cytosol. RXN00983, no gene assigned.
- H2O + O2 + Pyridoxamine 5'-phosphate → H2O2 + NH4 + Pyridoxal 5'-phosphate in the cytosol. RXN01440, no gene assigned.
- L-Glutamate 5-semialdehyde + H2O + NADP → GLU + 2 H + NADPH in the mitochondrion. RXN01448, no gene assigned.
- 2 Amino 3 carboxymuconate semialdehyde C7H6NO5 → H + H2O + Quinolinate in the cytosol. RXN01453, no gene assigned.
- ATP + Riboflavin C17H20N4O6 → ADP + FMN C17H19N4O9P + H in the mitochondrion. RXN01459, no gene assigned.
- ATP + N Ribosylnicotinamide C11H15N2O5 → ADP + H + NMN C11H14N2O8P in the cytosol. RXN01485, no gene assigned.
- ATP + N Ribosylnicotinamide C11H15N2O5 → ADP + H + NMN C11H14N2O8P in the nucleus. RXN01486, no gene assigned.
- ru5pD ⇌ xu5pD in the nucleus. RXN01488, no gene assigned.
- ATP + H + SO4 → Adenosine 5'-phosphosulfate + PPi in the mitochondrion. RXN01493, no gene assigned.
- SAM + Zymosterol C27H44O → SAH + Fecosterol C28H46O + H in the nucleus. RXN01494, no gene assigned.
- H2O + Sphinganine 1 phosphate C18H39NO5P → Phosphate + Sphinganine C18H40NO2 in the endoplasmic reticulum. RXN01500, no gene assigned.
- Sphinganine C18H40NO2 + H + NADPH + O2 → H2O + NADP + Phytosphingosine C18H40NO3 in the endoplasmic reticulum. RXN01416, no gene assigned.
- H2O + Phytosphingosine 1 phosphate C18H39NO6P → Phosphate + Phytosphingosine C18H40NO3 in the endoplasmic reticulum. RXN01501, no gene assigned.
- NAD + sbtD → D-Fructose + H + NADH in the cytosol. RXN01504, no gene assigned.
- NAD + sbt → H + NADH + srb in the cytosol. RXN01505, no gene assigned.
- Dihydrosirohydrochlorin + NADP → H + NADPH + Sirohydrochlorin in the nucleus. RXN01515, no gene assigned.
- Fe2+ + Sirohydrochlorin → 3 H + Siroheme C42H36FeN4O16 in the nucleus. RXN01517, no gene assigned.
- H2O + O-Succinyl-L-homoserine ⇌ a_2obut + H + NH4 + SUCC in the nucleus. RXN01522, no gene assigned.
- 2 FRPP + H + NADPH → NADP + 2 PPi + SQL in the endoplasmic reticulum. RXN01536, no gene assigned.
- FADH2 + O2 + SQL → SQ23EPX + H2O + FAD in the endoplasmic reticulum. RXN01532, no gene assigned.
- SQ23EPX → Lanosterol C30H50O in the endoplasmic reticulum. RXN01058, no gene assigned.
- 3 H + Lanosterol C30H50O + 3 NADPH + 3 O2 → a_44mctr + FORM + 4 H2O + 3 NADP in the endoplasmic reticulum. RXN01054, no gene assigned.
- a_44mctr + H + NADPH → a_44mzym + NADP in the endoplasmic reticulum. RXN00445, no gene assigned.
- a_44mzym + 3 H + 3 NADPH + 3 O2 → a_44mzymc + 4 H2O + 3 NADP in the endoplasmic reticulum. RXN00454, no gene assigned.
- a_44mzymc + NAD → a_3k4mzym + CO2 + H + NADH in the endoplasmic reticulum. RXN00452, no gene assigned.
- a_3k4mzym + H + NADPH → a_4mzym + NADP in the endoplasmic reticulum. RXN00449, no gene assigned.
- a_4mzym + 3 H + 3 NADPH + 3 O2 → Zymosterol intermediate 1 C28H44O3 + 4 H2O + 3 NADP in the endoplasmic reticulum. RXN00455, no gene assigned.
- NAD + Zymosterol intermediate 1 C28H44O3 → CO2 + H + NADH + Zymosterol intermediate 2 C27H42O in the endoplasmic reticulum. RXN00055, no gene assigned.
- Zymosterol intermediate 2 C27H42O + H + NADPH → Zymosterol C27H44O + NADP in the endoplasmic reticulum. RXN00450, no gene assigned.
- SAM + Zymosterol C27H44O → SAH + Fecosterol C28H46O + H in the endoplasmic reticulum. RXN01495, no gene assigned.
- Fecosterol C28H46O → Episterol C28H46O in the endoplasmic reticulum. RXN00462, no gene assigned.
- FADH2 + Ubiquinone 6 C39H58O4 ⇌ FAD + Ubiquinol 6 C39H60O4 in the mitochondrion. RXN01544, no gene assigned.
- H2O2 + Reduced thioredoxin ⇌ 2 H2O + Oxidized thioredoxin in the peroxisome. RXN01563, no gene assigned.
- 2 H2O + Thiamine diphosphate → H + 2 Phosphate + Thiamin in the extracellular space. RXN01564, no gene assigned.
- H2O + Thiamin monophosphate → Phosphate + Thiamin in the Golgi apparatus. RXN01566, no gene assigned.
- H2O + Thiamin monophosphate → Phosphate + Thiamin in the extracellular space. RXN01567, no gene assigned.
- H2O + Thiamin monophosphate → Phosphate + Thiamin in the endoplasmic reticulum. RXN01568, no gene assigned.
- athr → ACAL + GLY in the cytosol. RXN01571, no gene assigned.
- athr → ACAL + GLY in the nucleus. RXN01572, no gene assigned.
- THR → a_2obut + NH4 in the mitochondrion. RXN01576, no gene assigned.
- a_2obut + CoA + NAD → CO2 + NADH + ppCoA in the mitochondrion. RXN01244, no gene assigned.
- H2O + O-Phospho-L-homoserine → Phosphate + THR in the nucleus. RXN01578, no gene assigned.
- THR → ACAL + GLY in the nucleus. RXN01574, no gene assigned.
- ATP + THR + TRNA(Thr) → AMP + PPi + L-Threonyl-tRNA(Thr) in the mitochondrion. RXN01582, no gene assigned.
- ATP + Thiamin → AMP + H + Thiamine diphosphate in the cytosol. RXN01591, no gene assigned.
- H2O + Thiamin → a_4ahmmp + a_4mhetz + H in the cytosol. RXN01596, no gene assigned.
- a_4mhetz + ATP → a_4mpetz + ADP + H in the cytosol. RXN00934, no gene assigned.
- H2O + Trehalose → 2 GLC in the vacuole. RXN01609, no gene assigned.
- a_3ig3p + SER → G3P + H2O + TRP in the nucleus. RXN01614, no gene assigned.
- ATP + TRNA(Trp) + TRP → AMP + PPi + L-Tryptophanyl-tRNA(Trp) in the mitochondrion. RXN01620, no gene assigned.
- ATP + TRNA(Val) + VAL → AMP + PPi + L-Valyl-tRNA(Val) in the cytosol. RXN01670, no gene assigned.
- ATP + TRNA(Val) + VAL → AMP + PPi + L-Valyl-tRNA(Val) in the mitochondrion. RXN01671, no gene assigned.
- ATP + xyluD → ADP + H + xu5pD in the cytosol. RXN01675, no gene assigned.
- ATP + xyluD → ADP + H + xu5pD in the nucleus. RXN01676, no gene assigned.
- R5P + Uracil ⇌ H2O + Pseudouridine 5 phosphate C9H11N2O9P in the mitochondrion. RXN01680, no gene assigned.
- ACAL + H2O + NAD → AC + 2 H + NADH in the mitochondrion. RXN00362, no gene assigned.
- ACAL + H2O + NADP → AC + 2 H + NADPH in the mitochondrion. RXN00364, no gene assigned.
- 2 Ferricytochrome c C42H52FeN8O6S2 + dLAC → 2 Ferrocytochrome c C42H53FeN8O6S2 + PYR in the mitochondrion. RXN00060, no gene assigned.
- 2 Ferrocytochrome c C42H53FeN8O6S2 + H2O2 → 2 Ferricytochrome c C42H52FeN8O6S2 + 2 H2O in the mitochondrion. RXN00471, no gene assigned.
- 2 Ferricytochrome c C42H52FeN8O6S2 + dLAC → 2 Ferrocytochrome c C42H53FeN8O6S2 + PYR in the nucleus. RXN00061, no gene assigned.
- AMP + ITP ⇌ ADP + IDP in the cytosol. RXN00288, no gene assigned.
- ATP + IDP ⇌ ADP + ITP in the cytosol. RXN01200, no gene assigned.
- ACAL + H + NADH → ETOH + NAD in the mitochondrion. RXN00352, no gene assigned.
- ETOH + NAD ⇌ ACAL + H + NADH in the mitochondrion. RXN00354, no gene assigned.
- Formaldehyde + Reduced glutathione + NAD ⇌ S-Formylglutathione + H + NADH in the mitochondrion. RXN00660, no gene assigned.
- Formaldehyde + Reduced glutathione + NAD ⇌ S-Formylglutathione + H + NADH in the nucleus. RXN00661, no gene assigned.
- H2O + lgt_S → Reduced glutathione + H + dLAC in the nucleus. RXN00873, no gene assigned.
- Reduced glutathione + Methylglyoxal → lgt_S in the nucleus. RXN00875, no gene assigned.
- 2 Reduced glutathione + H2O2 ⇌ Oxidized glutathione + 2 H2O in the nucleus. RXN00899, no gene assigned.
- Oxidized glutathione + H + NADPH → 2 Reduced glutathione + NADP in the mitochondrion. RXN00892, no gene assigned.
- 2 Reduced glutathione + H2O2 ⇌ Oxidized glutathione + 2 H2O in the mitochondrion. RXN00898, no gene assigned.
- H2O + 5 Diphosphoinositol pentakisphosphate C6H6O27P7 → H + Myo-Inositol hexakisphosphate + Phosphate in the cytosol. RXN01362, no gene assigned.
- ATP + Myo-Inositol hexakisphosphate → ADP + 5 Diphosphoinositol pentakisphosphate C6H6O27P7 in the cytosol. RXN01363, no gene assigned.
- H2O + Diphosphoinositol tetrakisphosphate C6H7O24P6 → H + 1D myo Inositol 1 3 4 5 6 pentakisphosphate C6H7O21P5 + Phosphate in the cytosol. RXN01364, no gene assigned.
- ATP + 1D myo Inositol 1 3 4 5 6 pentakisphosphate C6H7O21P5 → ADP + Diphosphoinositol tetrakisphosphate C6H7O24P6 in the cytosol. RXN01365, no gene assigned.
- H2O2 + Reduced thioredoxin ⇌ 2 H2O + Oxidized thioredoxin in the mitochondrion. RXN01561, no gene assigned.
- H + NADPH + Oxidized thioredoxin → NADP + Reduced thioredoxin in the mitochondrion. RXN01604, no gene assigned.